S-(2,4-dinitrophenyl)glutathione
Rattus norvegicus, Comparative Toxicogenomics Database, MeSH C030190

Interactions in context:
- ABCC2 protein affects the transport of S-(2,4-dinitrophenyl)glutathione (PMID 15652244, 15901347, 9430713)
- ABCC2 protein results in increased export of S-(2,4-dinitrophenyl)glutathione (PMID 19067394)
- ABCC2 protein results in increased transport of S-(2,4-dinitrophenyl)glutathione (PMID 15276087, 9067317)
- Acetaminophen promotes the reaction [ABCC2 protein results in increased transport of S-(2,4-dinitrophenyl)glutathione] (PMID 15276087)
- [Benzbromarone results in decreased activity of ABCC2 protein] inhibits the reaction [Glucose results in increased secretion of S-(2,4-dinitrophenyl)glutathione] (PMID 19782883)
- [Furosemide results in increased activity of ABCC2 protein] promotes the reaction [Glucose results in increased secretion of S-(2,4-dinitrophenyl)glutathione] (PMID 19782883)
- S-(2,4-dinitrophenyl)glutathione inhibits the reaction [ABCC2 protein results in increased transport of temocaprilat] (PMID 9067317)
- [Spironolactone results in increased expression of ABCC2 protein] which results in increased transport of S-(2,4-dinitrophenyl)glutathione (PMID 19766108)
- [sulfanitran results in increased activity of ABCC2 protein] promotes the reaction [Glucose results in increased secretion of S-(2,4-dinitrophenyl)glutathione] (PMID 19782883)
- temocaprilat inhibits the reaction [ABCC2 protein results in increased transport of S-(2,4-dinitrophenyl)glutathione] (PMID 9067317)
- Ursodeoxycholic Acid promotes the reaction [ABCC2 protein results in increased export of S-(2,4-dinitrophenyl)glutathione] (PMID 19067394)

Effects on cell and tissue processes:
- Acetylcysteine inhibits the reaction [[tert-Butylhydroperoxide affects efflux transmembrane transporter activity] which results in decreased secretion of S-(2,4-dinitrophenyl)glutathione], in Jejunum (PMID 34303734)
- Go 6976 inhibits the reaction [[tert-Butylhydroperoxide affects efflux transmembrane transporter activity] which results in decreased secretion of S-(2,4-dinitrophenyl)glutathione], in Jejunum (PMID 34303734)
- [tert-Butylhydroperoxide affects efflux transmembrane transporter activity] which results in decreased secretion of S-(2,4-dinitrophenyl)glutathione, in Jejunum (PMID 34303734)
